EC 3.4.22.48: staphopain (BRENDA) (part 2 of 2)
Reaction: broad endopeptidase action on proteins including elastin, but rather limited hydrolysis of small-molecule substrates. Assays are conveniently made with hemoglobin, casein or Z-Phe-Arg-NHMec as substrate

Kantyka, T.; Plaza, K.; Koziel, J.; Florczyk, D.; Stennicke, H.R.; Thogersen, I.B.; Enghild, J.J.; Silverman, G.A.; Pak, S.C.; Potempa, J. Inhibition of Staphylococcus aureus cysteine proteases by human serpin potentially limits staphylococcal virulence (2011), Biol. Chem., 392, 483-489.
Organisms: Staphylococcus aureus
Substrates and products: Abz-Glu-Ala-Leu-Gly-Thr-Ser-Pro-Arg-Lys(Dnp)-Asp + H2O -> ?; Abz-Glu-Gly-Ile-Gly-Thr-Ser-Arg-Pro-Lys(Dnp)-Asp + H2O -> ?
Inhibitors (-): squamous cell carcinoma antigen 1 (the high association rate constant (kass) for inhibitory complex formation (19000 M/s for staphopain A interaction with SCCA1) suggests that squamous cell carcinoma antigen 1 (SCCA1) can regulate staphopain activity in vivo at epithelial surfaces infected/colonized by Staphylococcu aureus; the high association rate constant (kass) for inhibitory complex formation (58000 M/s for staphopain A interaction with SCCA1) suggests that squamous cell carcinoma antigen 1 (SCCA1) can regulate staphopain activity in vivo at epithelial surfaces infected/colonized by Staphylococcu aureus)
pH optimum: 7.6 (assay at)
Temperature optimum: 37 °C (assay at)
Names used: staphopain A; staphopain B

Ohbayashi, T.; Irie, A.; Murakami, Y.; Nowak, M.; Potempa, J.; Nishimura, Y.; Shinohara, M.; Imamura, T. Degradation of fibrinogen and collagen by staphopains, cysteine proteases released from Staphylococcus aureus (2011), Microbiology, 157, 786-792.
Organisms: Staphylococcus aureus
Substrates and products: Collagen + H2O -> ?; fibrinogen A alpha chain + H2O -> ? (rather slow degradation through Sscp A); fibrinogen A alpha chain + H2O -> ? (Sscp B cleaves the fibrinogen A alpha-chain at the C-terminal region very efficiently)
Function: physiological function (both staphopains (staphopain A and staphopain B) prolong the partial thromboplastin time of plasma in a dose- and activity-dependent manner, with SspB being 3fold more potent than ScpA. Staphopains also prolong the thrombin time of both plasma and fibrinogen, indicating that these enzymes can cause impaired plasma clotting through fibrinogen degradation)
Temperature optimum: 35 °C (assay at)
Names used: Sscp A; Sscp B; staphopain A; staphopain B

Laarman, A.J.; Mijnheer, G.; Mootz, J.M.; van Rooijen, W.J.; Ruyken, M.; Malone, C.L.; Heezius, E.C.; Ward, R.; Milligan, G.; van Strijp, J.A.; de Haas, C.J.; Horswill, A.R.; van Kessel, K.P.; Rooijakkers, S.H. Staphylococcus aureus staphopain A inhibits CXCR2-dependent neutrophil activation and chemotaxis (2012), EMBO J., 31, 3607-3619.
Organisms: Staphylococcus aureus, Staphylococcus aureus MRSA
Natural substrates and products: CXCR2 + H2O -> ? (the enzyme specifically cleaves the N-terminal domain of human CXCR2 between asparate-35 and alanine-36) [Staphylococcus aureus, Staphylococcus aureus MRSA]; staphopain A does not cleave human CXCR1 [Staphylococcus aureus, Staphylococcus aureus MRSA]
Inhibitors (-): E-64 [Staphylococcus aureus]
Function: physiological function (staphopain A inhibits CXCR2-dependent neutrophil activation and chemotaxis) [Staphylococcus aureus]
Names used: staphylopain [Staphylococcus aureus]

Mootz, J.M.; Malone, C.L.; Shaw, L.N.; Horswill, A.R. Staphopains modulate Staphylococcus aureus biofilm integrity (2013), Infect. Immun., 81, 3227-3238.
Organisms: Staphylococcus aureus, Staphylococcus aureus AH1263
Substrates and products: 5-carboxyfluorescein-Lys-Lys-Ala-Ala-Glu-Ala-Ser-Lys-(QXL520)-OH + H2O -> ? (substrate for ScpA) [Staphylococcus aureus, Staphylococcus aureus AH1263]; Bz-Pro-Phe-Arg-4-nitroanilide + H2O -> ? (substrate for SspB) [Staphylococcus aureus, Staphylococcus aureus AH1263]; elastin agar + H2O -> ? [Staphylococcus aureus, Staphylococcus aureus AH1263]; milk agar + H2O -> ? [Staphylococcus aureus, Staphylococcus aureus AH1263]
Inhibitors (-): E-64 [Staphylococcus aureus]
Function: physiological function (staphopains SspB and ScpA modulate Staphylococcus aureus biofilm integrity. ScpA enzyme has a conserved ability to inhibit biofilm formation) [Staphylococcus aureus]
Expression: up-regulated (staphopain levels are decreased under biofilm-forming conditions) [Staphylococcus aureus]
Localisation: extracellular [Staphylococcus aureus]
Variants: C237A (inactive ScpA mutant) [Staphylococcus aureus]; C243A (inactive SspB mutant) [Staphylococcus aureus]
Subunits: x * 21000, ScpA, SDS-PAGE [Staphylococcus aureus]; x * 22000, SspB, SDS-PAGE [Staphylococcus aureus]
Molecular weight: 21000 Da (x * 21000, ScpA, SDS-PAGE) [Staphylococcus aureus]; 22000 Da (x * 22000, SspB, SDS-PAGE) [Staphylococcus aureus]
Cloning: expressed in Escherichia coli strain ER2566 [Staphylococcus aureus]
Purification: His-Select nickel affinity column chromatography [Staphylococcus aureus]
Renaturation: using 50 mM sodium phosphate, 150 mM sodium chloride, 1 mM EDTA, 0.5 M arginine (pH 6.0), 30% (v/v) glycerol, 1 mM 3-[(3-cholamidopropyl)-dimethylammonio]-1-propanesulfonate [Staphylococcus aureus]
Names used: SCPA [Staphylococcus aureus]; SspB [Staphylococcus aureus]

Lehman, M.K.; Nuxoll, A.S.; Yamada, K.J.; Kielian, T.; Carson, S.D.; Fey, P.D. Protease-mediated growth of Staphylococcus aureus on host proteins is opp3 dependent (2019), mBio, 10, e02553-18 .
Organisms: Staphylococcus aureus
Protein: sspB (P0C1S6)
Natural substrates and products: Collagen + H2O -> ? (the enzyme cleaves collagen into peptide fragments that can support Staphylococcus aureus growth under nutrient-limited conditions)
Function: physiological function (the enzyme cleaves collagen into peptide fragments that can support Staphylococcus aureus growth under nutrient-limited conditions)